RAD50 (Homo sapiens): relations recorded in PhosphoSitePlus

RAD50 has its phosphorylation controlled by ATM [PMID 15302935, 17525332, 17570479, 18077418, 18669648, 20068231 and 13 more].
RAD50 has its state changed by ATM [PMID 15302935, 16391231, 17525332, 17570479, 18077418, 18669648 and 14 more].